Relations of Homo sapiens MT1H in Comparative Toxicogenomics Database, through Pathway Commons
Gene-to-gene relations here were derived automatically, often by joining two papers through a shared chemical. They need not mean that one gene acts on the other.

MT1H has its expression controlled by NOG [PMID 27188386]; STK17A.
MT1H has its state changed by ABCC1 [PMID 12018890, 23052202, 26598702]; AQP9 [PMID 15336539, 16968895, 19100828, 23563754, 25953102, 26598702]; CSF3 [PMID 22940758, 26598702]; SLC2A1 [PMID 17064664, 26598702].
MT1H is affected by (-)-demecolcine [PMID 23649840]; (-)-epigallocatechin 3-gallate [PMID 35701726]; 1,4-phenylenediamine [PMID 16314067]; 17beta-estradiol [PMID 17982697, 19619570, 22574217]; 2,3,7,8-tetrachlorodibenzodioxine [PMID 11489354, 16039398, 19619570, 26238291]; 5-aza-2'-deoxycytidine [PMID 23300844]; Arsenic [PMID 32525701]; Arsenic Trioxide [PMID 15725085, 19417148, 26598702, 26705709]; Copper [PMID 20971185, 25167922]; Delta(9)-tetrahydrocannabinol [PMID 26504004]; Gold [PMID 25523186]; Lactic Acid [PMID 30851411]; Mercury [PMID 16823088]; N,N,N',N'-tetrakis(2-pyridylmethyl)ethylenediamine [PMID 19013360]; N-acetyl-L-cysteine [PMID 18723479]; Silver [PMID 24974767, 26014281, 26551752, 27180073, 28959546]; Tolmetin glucuronide [PMID 26528891]; Vincristine [PMID 23649840]; Zinc deficiency [PMID 11168427, 15226459, 16870260, 18593933]; aflatoxin B1 [PMID 21641981, 22100608, 27153756]; amiodarone [PMID 36586010]; avobenzone [PMID 31016361]; azaspiracid [PMID 28939011]; bathocuproine disulfonic acid [PMID 15477007]; benzo[a]pyrene [PMID 20064835, 21871943].
MT1H is affected by beta-naphthoflavone [PMID 32858204]; bis(2-ethylhexyl) phthalate [PMID 31163220]; butan-1-ol [PMID 29432896]; butanal [PMID 26079696]; cadmium atom [PMID 15952643, 16439709, 16827180, 21297354, 22562489, 24284285 and 2 more]; cadmium dichloride [PMID 26314618]; cannabidiol [PMID 26504004]; carbonyl cyanide p-trifluoromethoxyphenylhydrazone [PMID 16039398]; cisplatin [PMID 23300844]; copper(II) oxide [PMID 22077320]; copper(II) sulfate [PMID 16283523, 19549813, 20599845]; dexamethasone [PMID 25047013]; dinophysistoxin 1 [PMID 28939011]; dioxygen [PMID 24236059]; disodium selenite [PMID 18175754]; dorsomorphin [PMID 27188386]; elesclomol [PMID 18723479]; entinostat [PMID 27188386]; fonofos [PMID 22847954]; hexadecanoic acid [PMID 17658692]; hydrogen peroxide [PMID 12414654]; lead diacetate [PMID 22839698]; medroxyprogesterone acetate [PMID 18497975]; menadione [PMID 12414654, 20044591]; mercury dibromide [PMID 26272509, 27188386].
MT1H is affected by methylmercury chloride [PMID 28001369]; motexafin gadolinium [PMID 15867382, 16357179]; nickel atom [PMID 25583101]; nickel sulfate [PMID 16314067]; obeticholic acid [PMID 27939613]; okadaic acid [PMID 28939011]; organoselenium compound [PMID 25167922]; p-chloromercuribenzoic acid [PMID 26272509, 27188386]; paracetamol [PMID 11793227]; parathion [PMID 17982697, 22847954]; pentanal [PMID 26079696]; phenol [PMID 17547211]; phenylmercury acetate [PMID 26272509, 27188386]; potassium dichromate [PMID 23718831]; progesterone [PMID 18037150, 21795739]; pyrrolidine dithiocarbamate [PMID 15477007]; silicon dioxide [PMID 23806026]; silver molecular entity [PMID 32447489]; silver(1+) nitrate [PMID 22831968, 27180073]; sirolimus [PMID 25307878]; sodium arsenite [PMID 12377979, 12679051, 20371982, 24516582]; sunitinib [PMID 31533062]; terbufos [PMID 22847954]; tert-butyl hydroperoxide [PMID 12414654]; thioacetamide [PMID 11793227].
MT1H is affected by valproic acid [PMID 23179753, 23527032, 24383497, 25192806, 26272509, 27188386 and 1 more]; zinc acetate [PMID 16357179]; zinc dichloride [PMID 16870260, 18947441]; zinc sulfate [PMID 15226459, 19013360, 22722935]; ziram [PMID 32870474].